MNXR122404: reaction in the MetaNetX namespace

Reaction: 2-Descarboxy-betanidin (MNXM14235) + a reduced two electron carrier (MNXM36) + H2O (WATER) = betalamic acid (MNXM732452) + 2-descarboxy-cyclo-dopa (MNXM741778) + Acceptor (MNXM8975)
Not balanced or not checked.
Compounds:
- 2-Descarboxy-betanidin (MNXM14235; chebi:81320), C17H17N2O6, charge 1, SMILES O=C(O)C1=C/C(=C/C=[N+]2\CCC3=C2C=C(O)C(O)=C3)C[C@@H](C(=O)O)N1
- a reduced two electron carrier (MNXM36; metacycM:Donor-H2), H4*, charge 0, SMILES [H][*]([H])([H])[H]
- H2O (WATER; mnx:WATER), H2O, charge 0, SMILES [H]O[H]
- betalamic acid (MNXM732452; chebi:27483), C9H9NO5, charge 0, SMILES O=C/C=C1/C=C(C(=O)O)N[C@H](C(=O)O)C1
- 2-descarboxy-cyclo-dopa (MNXM741778; metacycM:CPD-8853), C8H11NO2, charge 0, SMILES OC1C=C2CCNC2=CC1O
- Acceptor (MNXM8975; keggC:C00028)

The same reaction in each source database:
- MetaCyc RXN-8625: 2-descarboxy-cyclo-dopa + betalamate + H+ + an oxidized electron carrier => 2-descarboxy-betanidin + H2O + a reduced two electron carrier
